4-Hydroxymethylsalicylate (cpd09812) in ModelSEED biochemistry

formula C8H7O4, charge -1, mass 167.0; SMILES O=C([O-])c1ccc(CO)cc1O; InChIKey DSQWHAJLUOQMFI-UHFFFAOYSA-M

Synonyms: 2-Hydroxy-4-hydroxymethylbenzoic acid

KEGG C14109

Formed in:
- H2O + NAD + 4-Hydroxymethylsalicylaldehyde => NADH + 2 H+ + 4-Hydroxymethylsalicylate (rxn04744, EC 1.2.1.-)
Consumed in:
- NADH + O2 + 2 H+ + 4-Hydroxymethylsalicylate => H2O + NAD + CO2 + 4-Hydroxymethylcatechol (rxn04745, EC 1.14.13.1)